Pathway figure: NcRNAs involved in mTOR signalling pathway
Paper: Construction of competitive endogenous RNA network reveals regulatory role of long non‐coding RNAs in type 2 diabetes mellitus. Zijing Lin, et al. J Cell Mol Med. 2017 Dec;21(12):3204-3213. PMC5706502, F5
Automatic matches of the figure's words to Homo sapiens gene names (unchecked): IGF1R, IRS1, PDK1, PTEN, MALAT1, TSC2, LAMTOR3, NEAT1, RHEB, DEPTOR, ATG13

Caption: The ncRNAs involved in mTOR signalling pathway. MicroRNAs were labelled in red, and lncRNAs were labelled in blue. MALAT1 and NEAT1 were mapped to mTOR signalling pathway according to a study using proteomics with CHART‐enriched material (CHARTMS) to identify proteins associated with NEAT1 and MALAT1 . SREBP1, ATG13, LAMTOR3, EIF4G were associated with both MALAT1 and NEAT1.
